CAMK2A
Organism: Homo sapiens

Complexes listed under this subunit:
- LRRC7, CAMK2A [PDB; PDB:6x5g]
- GRIA1, CAMK2A [PDB; PDB:6x5q]
- CAMK2B, CAMK2G, CAMK2D, CAMK2A [SPIKE, hu.MAP2]
- Ternary complex (LRRC7, CAMK2a, ACTN4): ACTN4, CAMK2A [Compleat; PMID 11160423]
- Ternary complex (LRRC7, CAMK2a, ACTN4): ACTN4, LRRC7, CAMK2A [CORUM; PMID 11160423]
- CAMK2A x2 [PDB; PDB:6w4p, PDB:7rec, PDB:9eoy, PDB:5ig3, PDB:2vz6, PDB:6w4o, PDB:6of8]